L-histidine biosynthesis in Vibrio cholerae serotype O1 (strain ATCC 39541 / Classical Ogawa 395 / O395)

Class: Amino-acid biosynthesis

Sub-pathway: L-histidine from 5-phospho-alpha-D-ribose 1-diphosphate
Step 5 of 9: Imidazole glycerol phosphate synthase subunit HisF, gene hisF (VC0395_A0708), UniProt A5F289, EC 4.3.2.10
  5-[(5-phospho-1-deoxy-D-ribulos-1-ylimino)methylamino]-1-(5-phospho-beta-D-ribosyl)imidazole-4-carboxamide + L-glutamine = D-erythro-1-(imidazol-4-yl)glycerol 3-phosphate + 5-amino-1-(5-phospho-beta-D-ribosyl)imidazole-4-carboxamide + L-glutamate + H(+) [RHEA:24793]
  Location: Cytoplasm
  Function: IGPS catalyzes the conversion of PRFAR and glutamine to IGP, AICAR and glutamate. The HisF subunit catalyzes the cyclization activity that produces IGP and AICAR from PRFAR using the ammonia provided by the HisH subunit.
  Evidence for the pathway: by sequence model
Step 7 of 9: Histidinol-phosphate aminotransferase, gene hisC (VC0395_A0704), UniProt A5F2A2, EC 2.6.1.9
  L-histidinol phosphate + 2-oxoglutarate = 3-(imidazol-4-yl)-2-oxopropyl phosphate + L-glutamate [RHEA:23744]
  Cofactors: pyridoxal 5'-phosphate
  Evidence for the pathway: by sequence model
